Drug: Dazmegrel (USAN/INN)
KEGG drug D03661

Properties:
- Formula: C16H17N3O2
- Exact mass: 283.1321
- Mol weight: 283.32

Efficacy:
- Platelet aggregation inhibitor, Thromboxane A2 (TXA2) synthase inhibitor

Targets:
- TBXAS1 (CYP5A1)

Pathways of the targets:
- Arachidonic acid metabolism (hsa00590)
- Platelet activation (hsa04611)

Class:
- Blood modifier agent
- DG01950  Antithrombotic agent
- DG01712  Antiplatelet agent
- DG01516  Thromboxane A2 synthase inhibitor

Classification:
- Drug groups > Blood modifier agent > DG01950  Antithrombotic agent > DG01712  Antiplatelet agent > DG01516  Thromboxane A2 synthase inhibitor
- Target-based classification of drugs > Enzymes > Isomerases (EC5) > Thromboxane-A synthase > TBXAS1 (CYP5A1)

Cross-references:
- CAS: 76894-77-4
- PubChem: 17397757
- LigandBox: D03661
- NIKKAJI: J23.271H
